Pathway figure: Quazolinone compounds inducing cell death through ferroptosis
Paper: Quinazolinone derivatives as potential anti-tumor agents: Structural features and molecular mechanisms in inducing cell death (Review). Jianqin Li, et al. Int J Mol Med. 2025 Dec;56(6). PMC12490898, F3
Text mining of the figure suggests these Homo sapiens genes: KEAP1, NQO1, TF, SLC40A1, SLC7A11, GSS, VDAC3, VDAC2, GPX4

Caption: Mechanism of quazolinone compounds inducing cell death through ferroptosis. i) System Xc− is responsible for importing extracellular cysteine into cells for GSH synthesis, maintaining GPX4 activity to clear lipid peroxides PL-PUFA-OOH. When cysteine uptake is blocked or GSH is depleted, GPX4 becomes inactive, leading to the accumulation of lipid peroxides and triggering ferroptosis (Erastin inhibits SLC7A11, prevents Cys entry, reduces GSH synthesis, weakens GPX4 activity and enhances lipid peroxidation, thereby inducing ferroptosis; BODIQPy-TPA directly acts on the GPX4/GSH axis, inhibits GPX4, depletes GSH, blocks lipid peroxide clearance and promotes ferroptosis). ii) After transferrin-bound Fe3+ enters the cell, it is reduced to Fe2+, promoting ROS generation and inducing lipid peroxidation. The Keap1-Nrf2 signaling axis regulates the downstream antioxidant gene NQO1, which helps buffer ferroptosis stress to a certain extent (CQ-Mito generates ROS under light, inhibits GPX4, reduces Keap1 and activates the Nrf2 antioxidant pathway). iii) PUFA is acylated to form PuFA-CoA, and under the influence of iron and ROS, lipid peroxides PL-PUFA-OOH are generated, which are direct molecular effectors of ferroptosis. ROS, reactive oxygen species; GSH, glutathione; TF, transcription factors; GCL, glutamate cysteine ligase; GGC, gamma-glutamylcysteine; GSS, glutathione synthetase; SLC40A1, solute carrier family 40 member 1; system Xc−, cystine/glutamate antiporter system; αKG, α-ketoglutaric acid; TCA-cycle, tricarboxylic acid cycle; VDAC, voltage-dependent anion channel; OXPHOS, oxidative phosphorylation; PuFA, polyunsaturated fatty acid; CoA, coenzyme A; Cys, cysteine; Met, methionine; PuFA-PL, polyunsaturated-fatty-acid-containing phospholipids; IPP, Isopentenyl pyrophosphate; FPP, farnesyl pyrophosphate; HSP90, heat shock protein 90; GPX4, glutathione peroxidase 4; DFO, deferoxamine; Keap1, Kelch-like ECH-associated protein 1; Nrf2, nuclear factor erythroid 2-related factor 2; NQO1, quinone oxidoreductase
